Reaction: 1,2-Diacyl-sn-glycerol(16:0/20:5(5Z,8Z,11Z,14Z,17Z)) (MNXM1091517) + Phosphatidylethanolamine(16:1(9Z)/18:2(9Z,12Z)) (MNXM1093859) = Triacylglycerol (16:0/20:5(5Z,8Z,11Z,14Z,17Z)/18:2(9Z,12Z)) (MNXM1094181) + a 1-acyl-sn-glycero-3-phosphoethanolamine (n-C16:1) (MNXM6601)
Not balanced or not checked.
Compounds:
- 1,2-Diacyl-sn-glycerol(16:0/20:5(5Z,8Z,11Z,14Z,17Z)) (MNXM1091517; biggM:12dgr160205n3)
- Phosphatidylethanolamine(16:1(9Z)/18:2(9Z,12Z)) (MNXM1093859; biggM:pe1619Z182n6)
- Triacylglycerol (16:0/20:5(5Z,8Z,11Z,14Z,17Z)/18:2(9Z,12Z)) (MNXM1094181; biggM:tag160205n3182n6)
- a 1-acyl-sn-glycero-3-phosphoethanolamine (n-C16:1) (MNXM6601; metacycM:CPD0-2151), C21H42NO7P, charge 0, SMILES CCCCCCCCC=CCCCCCC(=O)OC[C@@H](O)COP(=O)([O-])OCC[NH3+]

The same reaction in each source database:
- BiGG: 1-Acyl-sn-glycero-3-phosphoethanolamine (n-C16:1) + Triacylglycerol (16:0/20:5(5Z,8Z,11Z,14Z,17Z)/18:2(9Z,12Z)) = 1,2-Diacyl-sn-glycerol(16:0/20:5(5Z,8Z,11Z,14Z,17Z)) + Phosphatidylethanolamine(16:1(9Z)/18:2(9Z,12Z))

Names: Phospholipid: diacylglycerol acyltransferase (16:0/20:5(5Z,8Z,11Z,14Z,17Z)/18:2(9Z,12Z))

Source identifiers: BiGG PLDAGAT_PALM_EPA_LNA_PE_11_c
MetaNetX MNXR161957
